Dextran Sulfate (part 8 of 16)
Mus musculus, Comparative Toxicogenomics Database, MeSH D016264

- [Dextran Sulfate co-treated with Azoxymethane] results in increased expression of LRP5 mRNA (PMID 31715269)
- evodiamine inhibits the reaction [Dextran Sulfate results in decreased expression of LRPAP1 protein] (PMID 35362542)
- evodiamine inhibits the reaction [Dextran Sulfate results in decreased expression of LSM3 protein] (PMID 35362542)
- evodiamine inhibits the reaction [Dextran Sulfate results in decreased expression of LSM4 protein] (PMID 35362542)
- [Dextran Sulfate co-treated with bisphenol A] results in decreased expression of LTA4H protein (PMID 35999755)
- [titanium dioxide co-treated with Azoxymethane co-treated with Dextran Sulfate] results in decreased expression of LTB4R1 mRNA (PMID 29950665)
- [titanium dioxide co-treated with Azoxymethane co-treated with Dextran Sulfate] results in decreased expression of LTBP3 mRNA (PMID 29950665)
- [titanium dioxide co-treated with Azoxymethane co-treated with Dextran Sulfate] results in decreased expression of LTBP4 mRNA (PMID 29950665)
- [Dextran Sulfate co-treated with bisphenol A] results in increased expression of LTF protein (PMID 35999755)
- evodiamine inhibits the reaction [Dextran Sulfate results in increased expression of LUC7L3 protein] (PMID 35362542)
- evodiamine inhibits the reaction [Dextran Sulfate results in decreased expression of LYPD8L protein] (PMID 35362542)
- evodiamine inhibits the reaction [Dextran Sulfate results in decreased expression of MACF1 protein] (PMID 35362542)
- [titanium dioxide co-treated with Azoxymethane co-treated with Dextran Sulfate] results in decreased expression of MAG mRNA (PMID 29950665)
- evodiamine inhibits the reaction [Dextran Sulfate results in increased expression of MAN1A protein] (PMID 35362542)
- [titanium dioxide co-treated with Azoxymethane co-treated with Dextran Sulfate] results in increased expression of MAOA mRNA (PMID 29950665)
- 2-methyl-2H-pyrazole-3-carboxylic acid (2-methyl-4-o-tolylazophenyl)amide inhibits the reaction [[Dextran Sulfate co-treated with alpinetin] results in increased expression of and results in increased lipidation of MAP1LC3B protein] (PMID 31676321)
- [Dextran Sulfate co-treated with 6-formylindolo(3,2-b)carbazole] results in increased expression of and results in increased lipidation of MAP1LC3B protein (PMID 31676321)
- [Dextran Sulfate co-treated with alpinetin] results in increased expression of and results in increased lipidation of MAP1LC3B protein (PMID 31676321)
- Leucine inhibits the reaction [[Dextran Sulfate co-treated with alpinetin] results in increased expression of and results in increased lipidation of MAP1LC3B protein] (PMID 31676321)
- flavokawain B inhibits the reaction [Dextran Sulfate results in increased phosphorylation of MAP3K7 protein] (PMID 38583725)
- 3,3',4,5'-tetrahydroxystilbene inhibits the reaction [Dextran Sulfate results in increased activity of MAPK1 protein] (PMID 20155626)
- 5,7-dimethoxycoumarin inhibits the reaction [Dextran Sulfate results in increased phosphorylation of MAPK1 protein] (PMID 35889507)
- [Azoxymethane co-treated with Dextran Sulfate] results in increased phosphorylation of MAPK1 protein (PMID 19931517, 39547268)
- biochanin A inhibits the reaction [Dextran Sulfate results in increased phosphorylation of MAPK1 protein] (PMID 38764152)
- formononetin inhibits the reaction [Dextran Sulfate results in increased phosphorylation of MAPK1 protein] (PMID 39855309)
- Mesalamine inhibits the reaction [[Azoxymethane co-treated with Dextran Sulfate] results in increased phosphorylation of MAPK1 protein] (PMID 39547268)
- neohesperidin inhibits the reaction [[Azoxymethane co-treated with Dextran Sulfate] results in increased phosphorylation of MAPK1 protein] (PMID 39547268)
- nuciferine inhibits the reaction [Dextran Sulfate results in increased phosphorylation of MAPK1 protein] (PMID 36577154)
- Resveratrol inhibits the reaction [Dextran Sulfate results in increased activity of MAPK1 protein] (PMID 20155626)
- Sulfasalazine inhibits the reaction [Dextran Sulfate results in increased phosphorylation of MAPK1 protein] (PMID 38764152)
- [titanium dioxide co-treated with Azoxymethane co-treated with Dextran Sulfate] results in decreased expression of MAPK10 mRNA (PMID 29950665)
- formononetin inhibits the reaction [Dextran Sulfate results in increased phosphorylation of MAPK11 protein] (PMID 39855309)
- formononetin inhibits the reaction [Dextran Sulfate results in increased phosphorylation of MAPK12 protein] (PMID 39855309)
- evodiamine inhibits the reaction [Dextran Sulfate results in increased expression of MAPK13 protein] (PMID 35362542)
- formononetin inhibits the reaction [Dextran Sulfate results in increased phosphorylation of MAPK13 protein] (PMID 39855309)
- formononetin inhibits the reaction [Dextran Sulfate results in increased phosphorylation of MAPK14 protein] (PMID 39855309)
- 3,3',4,5'-tetrahydroxystilbene inhibits the reaction [Dextran Sulfate results in increased activity of MAPK3 protein] (PMID 20155626)
- 5,7-dimethoxycoumarin inhibits the reaction [Dextran Sulfate results in increased phosphorylation of MAPK3 protein] (PMID 35889507)
- [Azoxymethane co-treated with Dextran Sulfate] results in increased phosphorylation of MAPK3 protein (PMID 19931517, 39547268)
- biochanin A inhibits the reaction [Dextran Sulfate results in increased phosphorylation of MAPK3 protein] (PMID 38764152)
- formononetin inhibits the reaction [Dextran Sulfate results in increased phosphorylation of MAPK3 protein] (PMID 39855309)
- Mesalamine inhibits the reaction [[Azoxymethane co-treated with Dextran Sulfate] results in increased phosphorylation of MAPK3 protein] (PMID 39547268)
- neohesperidin inhibits the reaction [[Azoxymethane co-treated with Dextran Sulfate] results in increased phosphorylation of MAPK3 protein] (PMID 39547268)
- nuciferine inhibits the reaction [Dextran Sulfate results in increased phosphorylation of MAPK3 protein] (PMID 36577154)
- Resveratrol inhibits the reaction [Dextran Sulfate results in increased activity of MAPK3 protein] (PMID 20155626)
- Sulfasalazine inhibits the reaction [Dextran Sulfate results in increased phosphorylation of MAPK3 protein] (PMID 38764152)
- formononetin inhibits the reaction [Dextran Sulfate results in increased phosphorylation of MAPK8 protein] (PMID 39855309)
- [titanium dioxide co-treated with Azoxymethane co-treated with Dextran Sulfate] results in decreased expression of MASP1 mRNA (PMID 29950665)
- [titanium dioxide co-treated with Azoxymethane co-treated with Dextran Sulfate] results in decreased expression of MATN4 mRNA (PMID 29950665)
- Erianin inhibits the reaction [Dextran Sulfate results in decreased expression of MAVS protein] (PMID 32272095)
- [titanium dioxide co-treated with Azoxymethane co-treated with Dextran Sulfate] results in decreased expression of MC4R mRNA (PMID 29950665)
- evodiamine inhibits the reaction [Dextran Sulfate results in increased expression of MCM3 protein] (PMID 35362542)
- [titanium dioxide co-treated with Azoxymethane co-treated with Dextran Sulfate] results in decreased expression of MDK mRNA (PMID 29950665)
- [Dextran Sulfate co-treated with bisphenol A] results in decreased expression of ME1 protein (PMID 35999755)
- evodiamine inhibits the reaction [Dextran Sulfate results in increased expression of MECR protein] (PMID 35362542)
- evodiamine inhibits the reaction [Dextran Sulfate results in decreased expression of MEMO1 protein] (PMID 35362542)
- [titanium dioxide co-treated with Azoxymethane co-treated with Dextran Sulfate] results in increased expression of MEP1A mRNA (PMID 29950665)
- [titanium dioxide co-treated with Azoxymethane co-treated with Dextran Sulfate] results in increased expression of MEP1B mRNA (PMID 29950665)
- [titanium dioxide co-treated with Azoxymethane co-treated with Dextran Sulfate] results in decreased expression of MFAP4 mRNA (PMID 29950665)
- [titanium dioxide co-treated with Azoxymethane co-treated with Dextran Sulfate] results in decreased expression of MFAP5 mRNA (PMID 29950665)
- [Benzo(a)pyrene co-treated with Dextran Sulfate] results in increased expression of MFGE8 mRNA (PMID 26271895)
- evodiamine inhibits the reaction [Dextran Sulfate results in decreased expression of MGAT4C protein] (PMID 35362542)
- [titanium dioxide co-treated with Azoxymethane co-treated with Dextran Sulfate] results in decreased expression of MGP mRNA (PMID 29950665)
- [titanium dioxide co-treated with Azoxymethane co-treated with Dextran Sulfate] results in increased expression of MGST2 mRNA (PMID 29950665)
- [titanium dioxide co-treated with Azoxymethane co-treated with Dextran Sulfate] results in increased expression of MGST3 mRNA (PMID 29950665)
- evodiamine inhibits the reaction [Dextran Sulfate results in increased expression of MICU2 protein] (PMID 35362542)
- evodiamine inhibits the reaction [Dextran Sulfate results in increased expression of MIEN1 protein] (PMID 35362542)
- MIF protein affects the reaction [Dextran Sulfate results in increased expression of MMP13 mRNA] (PMID 12105854)
- MIF protein affects the reaction [Dextran Sulfate results in increased expression of TNF mRNA] (PMID 12105854)
- [titanium dioxide co-treated with Azoxymethane co-treated with Dextran Sulfate] results in decreased expression of MIOX mRNA (PMID 29950665)
- [Azoxymethane co-treated with Dextran Sulfate] results in increased expression of MKI67 protein (PMID 34273909, 39551424)
- berberrubine inhibits the reaction [[Dextran Sulfate co-treated with Azoxymethane] results in increased expression of MKI67 protein] (PMID 37871880)
- biochanin A inhibits the reaction [Dextran Sulfate results in decreased expression of MKI67 protein] (PMID 38648921)
- [Dextran Sulfate co-treated with Azoxymethane] results in increased expression of MKI67 protein (PMID 37871880)
- sinpeinine A inhibits the reaction [[Azoxymethane co-treated with Dextran Sulfate] results in increased expression of MKI67 protein] (PMID 39551424)
- dihydrotanshinone I inhibits the reaction [Dextran Sulfate results in increased expression of MLKL protein] (PMID 29496522)
- [titanium dioxide co-treated with Azoxymethane co-treated with Dextran Sulfate] results in decreased expression of MME mRNA (PMID 29950665)
- [titanium dioxide co-treated with Azoxymethane co-treated with Dextran Sulfate] results in decreased expression of MMP10 mRNA (PMID 29950665)
- [titanium dioxide co-treated with Azoxymethane co-treated with Dextran Sulfate] results in decreased expression of MMP12 mRNA (PMID 29950665)
- Minocycline inhibits the reaction [Dextran Sulfate results in increased expression of MMP13 mRNA] (PMID 19285099)
- [titanium dioxide co-treated with Azoxymethane co-treated with Dextran Sulfate] results in decreased expression of MMP13 mRNA (PMID 29950665)
- [titanium dioxide co-treated with Azoxymethane co-treated with Dextran Sulfate] results in decreased expression of MMP14 mRNA (PMID 29950665)
- [titanium dioxide co-treated with Azoxymethane co-treated with Dextran Sulfate] results in increased expression of MMP15 mRNA (PMID 29950665)
- [titanium dioxide co-treated with Azoxymethane co-treated with Dextran Sulfate] results in decreased expression of MMP19 mRNA (PMID 29950665)
- Minocycline inhibits the reaction [Dextran Sulfate results in increased expression of MMP2 mRNA] (PMID 19285099)
- Minocycline inhibits the reaction [Dextran Sulfate results in increased expression of MMP2 protein] (PMID 19285099)
- [titanium dioxide co-treated with Azoxymethane co-treated with Dextran Sulfate] results in decreased expression of MMP2 mRNA (PMID 29950665)
- [titanium dioxide co-treated with Azoxymethane co-treated with Dextran Sulfate] results in decreased expression of MMP23 mRNA (PMID 29950665)
- Minocycline inhibits the reaction [Dextran Sulfate results in increased expression of MMP3 mRNA] (PMID 19285099)
- Qingdai compound inhibits the reaction [Dextran Sulfate results in increased expression of MMP3 mRNA] (PMID 32033881)
- celastrol inhibits the reaction [[Dextran Sulfate co-treated with Azoxymethane] results in increased expression of MMP7 mRNA] (PMID 31715269)
- [Dextran Sulfate co-treated with Azoxymethane] results in increased expression of MMP7 mRNA (PMID 31715269)
- [titanium dioxide co-treated with Azoxymethane co-treated with Dextran Sulfate] results in decreased expression of MMP8 mRNA (PMID 29950665)
- apigenin-6,8-di-C-glycopyranoside inhibits the reaction [Dextran Sulfate results in increased expression of MMP9 protein] (PMID 30972795)
- mangiferin inhibits the reaction [Dextran Sulfate results in increased expression of MMP9 protein] (PMID 27125760)
- Minocycline inhibits the reaction [Dextran Sulfate results in increased expression of MMP9 mRNA] (PMID 19285099)
- Minocycline inhibits the reaction [Dextran Sulfate results in increased expression of MMP9 protein] (PMID 19285099)
- Qingdai compound inhibits the reaction [Dextran Sulfate results in increased expression of MMP9 mRNA] (PMID 32033881)
- Sulfasalazine inhibits the reaction [Dextran Sulfate results in increased expression of MMP9 protein] (PMID 30972795)
- [titanium dioxide co-treated with Azoxymethane co-treated with Dextran Sulfate] results in decreased expression of MMP9 mRNA (PMID 29950665)
- [titanium dioxide co-treated with Azoxymethane co-treated with Dextran Sulfate] results in increased expression of MMUT mRNA (PMID 29950665)
- [titanium dioxide co-treated with Azoxymethane co-treated with Dextran Sulfate] results in decreased expression of MNDAL mRNA (PMID 29950665)
- evodiamine inhibits the reaction [Dextran Sulfate results in decreased expression of MOB4 protein] (PMID 35362542)
- [titanium dioxide co-treated with Azoxymethane co-treated with Dextran Sulfate] results in increased expression of MPI mRNA (PMID 29950665)
- 17-hydroxy-4,7,10,13,15,19-docosahexaenoic acid inhibits the reaction [Dextran Sulfate results in increased activity of MPO protein] (PMID 21724996)
- 2-methyl-2H-pyrazole-3-carboxylic acid (2-methyl-4-o-tolylazophenyl)amide inhibits the reaction [alpinetin inhibits the reaction [Dextran Sulfate results in increased activity of MPO protein]] (PMID 31676321)
- (3R)-((2,3-dihydro-5-methyl-3-((4-morpholinyl)methyl)pyrrolo-(1,2,3-de)-1,4-benzoxazin-6-yl)(1-naphthalenyl))methanone inhibits the reaction [Dextran Sulfate results in increased activity of MPO protein] (PMID 27920472)
- 4-methylesculetin inhibits the reaction [Dextran Sulfate results in increased activity of MPO protein] (PMID 29217385)
- 6-formylindolo(3,2-b)carbazole inhibits the reaction [Dextran Sulfate results in increased activity of MPO protein] (PMID 31676321)
- 7,14-dihydroxydocosa-4,8,10,12,16,19-hexaenoic acid inhibits the reaction [Dextran Sulfate results in increased activity of MPO protein] (PMID 24038091)
- Allura Red AC Dye promotes the reaction [Dextran Sulfate results in increased expression of MPO protein] (PMID 36539404)
- alpinetin inhibits the reaction [Dextran Sulfate results in increased activity of MPO protein] (PMID 31676321)
- apigenin-6,8-di-C-glycopyranoside inhibits the reaction [Dextran Sulfate results in increased activity of MPO protein] (PMID 30972795)
- asperuloside inhibits the reaction [Dextran Sulfate results in increased activity of MPO protein] (PMID 33974900)
- biochanin A inhibits the reaction [Dextran Sulfate results in increased activity of MPO protein] (PMID 38648921, 38764152)
- Cadmium promotes the reaction [Dextran Sulfate results in increased activity of MPO protein] (PMID 32711312)
- celastrol inhibits the reaction [Dextran Sulfate results in increased activity of MPO protein] (PMID 24384223)
- Cholecalciferol inhibits the reaction [Dextran Sulfate results in increased activity of MPO protein] (PMID 33974900)
- Coumarins inhibits the reaction [Dextran Sulfate results in increased activity of MPO protein] (PMID 25231984)
- Dexamethasone inhibits the reaction [Dextran Sulfate results in increased activity of MPO protein] (PMID 25448682)
- [Dextran Sulfate co-treated with Zearalenone] results in increased secretion of MPO protein (PMID 30270565)
- dihydrotanshinone I inhibits the reaction [Dextran Sulfate results in increased expression of MPO protein] (PMID 29496522)
- fraxinellone inhibits the reaction [Dextran Sulfate results in increased activity of MPO protein] (PMID 25448682)
- geraniol inhibits the reaction [Dextran Sulfate results in increased expression of MPO protein] (PMID 26190278)
- gingerol inhibits the reaction [Dextran Sulfate results in increased activity of MPO protein] (PMID 28421826)
- glyceryl 2-arachidonate inhibits the reaction [Serotonin promotes the reaction [Dextran Sulfate results in increased activity of MPO protein]] (PMID 30611738)
- GR 113808 inhibits the reaction [Serotonin promotes the reaction [Dextran Sulfate results in increased activity of MPO protein]] (PMID 30611738)
- Granisetron inhibits the reaction [Serotonin promotes the reaction [Dextran Sulfate results in increased activity of MPO protein]] (PMID 30611738)
- HU 211 inhibits the reaction [Dextran Sulfate results in increased activity of MPO protein] (PMID 27995407)
- hydroxysafflor yellow A inhibits the reaction [Dextran Sulfate results in increased activity of MPO protein] (PMID 37001609)
- icilin inhibits the reaction [Dextran Sulfate results in increased activity of MPO protein] (PMID 23596210)
- isovitexin inhibits the reaction [Dextran Sulfate results in increased activity of MPO protein] (PMID 37263555)
- Leucine inhibits the reaction [alpinetin inhibits the reaction [Dextran Sulfate results in increased activity of MPO protein]] (PMID 31676321)
- ligustilide inhibits the reaction [Dextran Sulfate results in increased activity of MPO protein] (PMID 33130971)
- mangiferin inhibits the reaction [Dextran Sulfate results in increased activity of MPO protein] (PMID 27125760)
- Mesalamine inhibits the reaction [Dextran Sulfate results in increased activity of MPO protein] (PMID 33130971)
- monotropein inhibits the reaction [Dextran Sulfate results in increased activity of MPO protein] (PMID 23261679)
- morphiceptin analog inhibits the reaction [Dextran Sulfate results in increased activity of MPO protein] (PMID 25149976)
- nitazoxanide inhibits the reaction [Dextran Sulfate results in increased secretion of MPO protein] (PMID 38663798)
- notoginsenoside R1 inhibits the reaction [Dextran Sulfate results in increased activity of MPO protein] (PMID 25472953)
- N-(oxo-5,6-dihydrophenanthridin-2-yl)-N,N-dimethylacetamide hydrochloride inhibits the reaction [Dextran Sulfate results in increased expression of MPO protein] (PMID 11766996)
- Plant Extracts inhibits the reaction [Dextran Sulfate results in increased activity of MPO protein] (PMID 26631293)
- PNU-282987 inhibits the reaction [Dextran Sulfate results in increased expression of MPO protein] (PMID 25837923)
- [Probenecid binds to Dextrans] inhibits the reaction [Dextran Sulfate results in increased secretion of MPO protein] (PMID 30102254)
- Qingdai compound inhibits the reaction [Dextran Sulfate results in increased activity of MPO protein] (PMID 31737179)
- [RASSF1 gene mutant form results in increased susceptibility to Dextran Sulfate] which results in increased activity of MPO protein (PMID 24146755)
- resolvin D1 inhibits the reaction [Dextran Sulfate results in increased activity of MPO protein] (PMID 21724996)
- resolvin D2 inhibits the reaction [Dextran Sulfate results in increased activity of MPO protein] (PMID 21724996)
- Resveratrol inhibits the reaction [Dextran Sulfate results in increased activity of MPO protein] (PMID 20637373)
- SB 203580 inhibits the reaction [Dextran Sulfate results in increased activity of MPO protein] (PMID 27920472)
- Serotonin promotes the reaction [Dextran Sulfate results in increased activity of MPO protein] (PMID 30611738)
- [Streptozocin co-treated with Dextran Sulfate] results in increased activity of MPO protein (PMID 34964214)
- Sulfasalazine inhibits the reaction [Dextran Sulfate results in increased activity of MPO protein] (PMID 25231984, 28421826, 30972795)
- TLR4 protein affects the reaction [HU 211 inhibits the reaction [Dextran Sulfate results in increased activity of MPO protein]] (PMID 27995407)
- Tropisetron inhibits the reaction [Dextran Sulfate results in increased expression of MPO protein] (PMID 25837923)
- tussilagone inhibits the reaction [Dextran Sulfate results in increased activity of MPO protein] (PMID 30142311)
- Zearalenone inhibits the reaction [Dextran Sulfate results in increased secretion of MPO protein] (PMID 30270565)
- evodiamine inhibits the reaction [Dextran Sulfate results in increased expression of MPST protein] (PMID 35362542)
- [Azoxymethane co-treated with Dextran Sulfate] results in increased expression of MRC1 mRNA (PMID 25026504)
- [Azoxymethane co-treated with Dextran Sulfate] results in increased expression of MRC1 protein (PMID 25026504)
- isoliquiritigenin inhibits the reaction [[Azoxymethane co-treated with Dextran Sulfate] results in increased expression of MRC1 mRNA] (PMID 25026504)
- isoliquiritigenin inhibits the reaction [[Azoxymethane co-treated with Dextran Sulfate] results in increased expression of MRC1 protein] (PMID 25026504)
- [titanium dioxide co-treated with Azoxymethane co-treated with Dextran Sulfate] results in increased expression of MRGPRB4 mRNA (PMID 29950665)
- evodiamine inhibits the reaction [Dextran Sulfate results in decreased expression of MRPL22 protein] (PMID 35362542)
- [titanium dioxide co-treated with Azoxymethane co-treated with Dextran Sulfate] results in decreased expression of MSN mRNA (PMID 29950665)
- evodiamine inhibits the reaction [Dextran Sulfate results in decreased expression of MSRB3 protein] (PMID 35362542)
- [titanium dioxide co-treated with Azoxymethane co-treated with Dextran Sulfate] results in decreased expression of MT1 mRNA (PMID 29950665)
- [titanium dioxide co-treated with Azoxymethane co-treated with Dextran Sulfate] results in decreased expression of MTNR1A mRNA (PMID 29950665)
- [titanium dioxide co-treated with Azoxymethane co-treated with Dextran Sulfate] results in decreased expression of MTNR1B mRNA (PMID 29950665)
- biochanin A inhibits the reaction [Dextran Sulfate results in increased phosphorylation of MTOR protein] (PMID 38648921)
- Nicotine promotes the reaction [Dextran Sulfate results in decreased phosphorylation of MTOR protein] (PMID 31926917)
- Resveratrol inhibits the reaction [Dextran Sulfate results in increased expression of MTOR protein] (PMID 26074695)
- Erianin inhibits the reaction [Dextran Sulfate results in decreased expression of MTPN protein] (PMID 32272095)
- [titanium dioxide co-treated with Azoxymethane co-treated with Dextran Sulfate] results in increased expression of MUC13 mRNA (PMID 29950665)
- biochanin A inhibits the reaction [Dextran Sulfate results in decreased expression of MUC2 protein] (PMID 38648921)
- [titanium dioxide co-treated with Azoxymethane co-treated with Dextran Sulfate] results in increased expression of MUC4 mRNA (PMID 29950665)
- [titanium dioxide co-treated with Azoxymethane co-treated with Dextran Sulfate] results in decreased expression of MUSK mRNA (PMID 29950665)
- evodiamine inhibits the reaction [Dextran Sulfate results in increased expression of MVD protein] (PMID 35362542)
- [titanium dioxide co-treated with Azoxymethane co-treated with Dextran Sulfate] results in decreased expression of MYBPC1 mRNA (PMID 29950665)
- [titanium dioxide co-treated with Azoxymethane co-treated with Dextran Sulfate] results in decreased expression of MYBPC2 mRNA (PMID 29950665)
- [titanium dioxide co-treated with Azoxymethane co-treated with Dextran Sulfate] results in decreased expression of MYBPC3 mRNA (PMID 29950665)
- celastrol inhibits the reaction [[Dextran Sulfate co-treated with Azoxymethane] results in increased expression of MYC mRNA] (PMID 31715269)
- celastrol inhibits the reaction [[Dextran Sulfate co-treated with Azoxymethane] results in increased expression of MYC protein] (PMID 31715269)
- [Dextran Sulfate co-treated with Azoxymethane] results in increased expression of MYC mRNA (PMID 31715269)
- [Dextran Sulfate co-treated with Azoxymethane] results in increased expression of MYC protein (PMID 31715269)
- Cadmium promotes the reaction [Dextran Sulfate results in increased expression of MYD88 mRNA] (PMID 32711312)
- Dextran Sulfate promotes the reaction [TLR2 protein binds to MYD88 protein] (PMID 38583725)
- evodiamine inhibits the reaction [Dextran Sulfate results in increased expression of MYD88 protein] (PMID 35362542)
- flavokawain B inhibits the reaction [Dextran Sulfate promotes the reaction [TLR2 protein binds to MYD88 protein]] (PMID 38583725)
- Sulfasalazine inhibits the reaction [Dextran Sulfate results in increased expression of MYD88 protein] (PMID 35362542)
- [titanium dioxide co-treated with Azoxymethane co-treated with Dextran Sulfate] results in decreased expression of MYH8 mRNA (PMID 29950665)
- [titanium dioxide co-treated with Azoxymethane co-treated with Dextran Sulfate] results in decreased expression of MYL1 mRNA (PMID 29950665)
- [titanium dioxide co-treated with Azoxymethane co-treated with Dextran Sulfate] results in decreased expression of MYL3 mRNA (PMID 29950665)
- Erianin inhibits the reaction [Dextran Sulfate results in increased expression of MYL4 protein] (PMID 32272095)
- evodiamine inhibits the reaction [Dextran Sulfate results in decreased expression of MYL4 protein] (PMID 35362542)
- [Dextran Sulfate co-treated with bisphenol A] results in decreased expression of MYL6 protein (PMID 35999755)
- [Dextran Sulfate co-treated with bisphenol A] results in decreased expression of MYL9 protein (PMID 35999755)
- [titanium dioxide co-treated with Azoxymethane co-treated with Dextran Sulfate] results in decreased expression of MYLK2 mRNA (PMID 29950665)
- Erianin inhibits the reaction [Dextran Sulfate results in decreased expression of MYO1B protein] (PMID 32272095)
- [titanium dioxide co-treated with Azoxymethane co-treated with Dextran Sulfate] results in decreased expression of MYO7A mRNA (PMID 29950665)
- evodiamine inhibits the reaction [Dextran Sulfate results in decreased expression of MZB1 protein] (PMID 35362542)
- evodiamine inhibits the reaction [Dextran Sulfate results in increased expression of NAGK protein] (PMID 35362542)
- [titanium dioxide co-treated with Azoxymethane co-treated with Dextran Sulfate] affects the expression of NALCN mRNA (PMID 29950665)
- [titanium dioxide co-treated with Azoxymethane co-treated with Dextran Sulfate] results in increased expression of NANS mRNA (PMID 29950665)
- GR 113808 inhibits the reaction [Serotonin promotes the reaction [Dextran Sulfate results in decreased expression of NAPEPLD protein]] (PMID 30611738)
- Granisetron inhibits the reaction [Serotonin promotes the reaction [Dextran Sulfate results in decreased expression of NAPEPLD protein]] (PMID 30611738)
- Serotonin promotes the reaction [Dextran Sulfate results in decreased expression of NAPEPLD protein] (PMID 30611738)
- evodiamine inhibits the reaction [Dextran Sulfate results in increased expression of NAPG protein] (PMID 35362542)
- [titanium dioxide co-treated with Azoxymethane co-treated with Dextran Sulfate] results in increased expression of NAT2 mRNA (PMID 29950665)
- [titanium dioxide co-treated with Azoxymethane co-treated with Dextran Sulfate] affects the expression of NAT3 mRNA (PMID 29950665)
- [titanium dioxide co-treated with Azoxymethane co-treated with Dextran Sulfate] results in decreased expression of NCAN mRNA (PMID 29950665)
- [titanium dioxide co-treated with Azoxymethane co-treated with Dextran Sulfate] results in increased expression of NCEH1 mRNA (PMID 29950665)
- [titanium dioxide co-treated with Azoxymethane co-treated with Dextran Sulfate] results in decreased expression of NCKIPSD mRNA (PMID 29950665)
- [titanium dioxide co-treated with Azoxymethane co-treated with Dextran Sulfate] results in increased expression of NCOR2 mRNA (PMID 29950665)
- evodiamine inhibits the reaction [Dextran Sulfate results in increased expression of ND1 protein] (PMID 35362542)
- evodiamine inhibits the reaction [Dextran Sulfate results in decreased expression of ND4 protein] (PMID 35362542)
- Erianin inhibits the reaction [Dextran Sulfate results in decreased expression of NDRG2 protein] (PMID 32272095)
- [titanium dioxide co-treated with Azoxymethane co-treated with Dextran Sulfate] results in decreased expression of NEB mRNA (PMID 29950665)
- [Benzo(a)pyrene co-treated with Dextran Sulfate] results in increased expression of NEDD4 mRNA (PMID 26271895)
- [titanium dioxide co-treated with Azoxymethane co-treated with Dextran Sulfate] results in increased expression of NEUROD1 mRNA (PMID 29950665)
- [asperuloside co-treated with Dextran Sulfate] results in increased expression of NFE2L2 protein (PMID 33974900)
- [Azoxymethane co-treated with Dextran Sulfate] affects the localization of NFE2L2 protein (PMID 39551424)
